A KEGG ortholog group

Functional classification:
- KEGG Orthology (KO) > Brite Hierarchies > Protein families: genetic information processing > Transfer RNA biogenesis
- Enzymes > 2. Transferases > 2.1  Transferring one-carbon groups > 2.1.1  Methyltransferases > 2.1.1.211  this ortholog
- Transfer RNA biogenesis > Eukaryotic type > tRNA modification factors > Methyltransferases

This ortholog is tRNASer (uridine44-2'-O)-methyltransferase.
KEGG ortholog K15447
Symbol: TRM44, METTL19
EC: 2.1.1.211

Genes in model organisms:
- Homo sapiens (human): TRMT44
- Mus musculus (house mouse): Trmt44
- Drosophila melanogaster (fruit fly): CG9386
- Caenorhabditis elegans (nematode): C23G10.7
- Saccharomyces cerevisiae (budding yeast): TRM44
- Rattus norvegicus (rat): Trmt44
- Danio rerio (zebrafish): trmt44
- Schizosaccharomyces pombe (fission yeast): trm44

Cross-references:
- GO: 0016300

References:
- Kotelawala L et al. Identification of yeast tRNA Um(44) 2'-O-methyltransferase (Trm44) and demonstration of a Trm44 role in sustaining levels of specific tRNA(Ser) species. RNA 14:158-69 (2008) doi:10.1261/rna.811008
